Liu2017 - Dynamics of Avian Influenza with Logistic Growth (BioModels BIOMD0000000708)

Organism: Aves; Homo sapiens
Publication: PMID 27887851
Annotated as: EFO:0005222

Publication: Nonlinear dynamics of avian influenza epidemic models. | Liu S, Ruan S, Zhang X | Mathematical biosciences , 1/ 2017 , Volume 283 , pages: 118-135 , PubMed ID: 27887851 | School of Mathematics and Statistics, Hubei University of Science and Technology, Xianning, 437100, China; School of Mathematics and Statistics, Central China Normal University, Wuhan, 430079, China. | Avian influenza is a zoonotic disease caused by the transmission of the avian influenza A virus, such as H5N1 and H7N9, from birds to humans. The avian influenza A H5N1 virus has caused more than 500 human infections worldwide with nearly a 60% death rate since it was first reported in Hong Kong in 1997. The four outbreaks of the avian influenza A H7N9 in China from March 2013 to June 2016 have resulted in 580 human cases including 202 deaths with a death rate of nearly 35%. In this paper, we construct two avian influenza bird-to-human transmission models with different growth laws of the avian population, one with logistic growth and the other with Allee effect, and analyze their dynamical behavior. We obtain a threshold value for the prevalence of avian influenza and investigate the local or global asymptotical stability of each equilibrium of these systems by using linear analysis technique or combining Liapunov function method and LaSalle's invariance principle, respectively. Moreover, we give necessary and sufficient conditions for the occurrence of periodic solutions in the avian influenza system with Allee effect of the avian population. Numerical simulations are also presented to illustrate the theoretical results.

Compartments: Human population (size 1) ; Avian population (size 1) 

Species
- Susceptible Avian (S_a) [Avian population]: symbol S_a; initial 100000
- Infected Avian (I_a) [Avian population]: symbol I_a; initial 1000
- Susceptible Human (S_h) [Human population]: symbol S_h; initial 1e+06
- Infected Human (I_h) [Human population]: symbol I_h; initial 0
- Recovered Human (R_h) [Human population]: symbol R_h; initial 0; NCIT:C49498

Reactions
1. Logistic growth of Susceptible Avian: (nothing) => Susceptible Avian (S_a) [Avian population]
   rate = Avian_population * Function_for_Reaction_1__1__1(K_a, S_a, r_a)
2. Infection of Susceptible Avian: Susceptible Avian (S_a) [Avian population] => Infected Avian (I_a) [Avian population]
   rate = Avian_population * Function_for_Reaction_2_1(I_a, S_a, beta_a)
   NCIT:C128320
3. Natural death of Infected Avian: Infected Avian (I_a) [Avian population] => (nothing)
   rate = Avian_population * mu_a * I_a
   EFO:0000480
4. Disease related death of Infected Avian: Infected Avian (I_a) [Avian population] => (nothing)
   rate = Avian_population * delta_a * I_a
   EFO:0000480
5. Population growth of Susceptible Human: (nothing) => Susceptible Human (S_h) [Human population]
   rate = compartment * Constant_flux__irreversible_0(pi_h)
6. Infection of Suceptible Human: Susceptible Human (S_h) [Human population] => Infected Human (I_h) [Human population]
   modifier: Infected Avian (I_a) [Avian population] (raises the rate)
   rate = Function_for_Reaction_6_1(I_a, S_h, beta_h)
   NCIT:C128320
7. Natural death of susceptible human: Susceptible Human (S_h) [Human population] => (nothing)
   rate = compartment * mu_h * S_h
   EFO:0000480
8. Natural death of Infected human: Infected Human (I_h) [Human population] => (nothing)
   rate = compartment * mu_h * I_h
   EFO:0000480
9. Disease related death of Infected human: Infected Human (I_h) [Human population] => (nothing)
   rate = compartment * delta_h * I_h
   EFO:0000480
10. Recovery of infected human: Infected Human (I_h) [Human population] => Recovered Human (R_h) [Human population]
   rate = compartment * gamma * I_h
11. Natural death of recovered human: Recovered Human (R_h) [Human population] => (nothing)
   rate = compartment * mu_h * R_h
   EFO:0000480

Functions
- Constant_flux__irreversible_0(v) = v
- Function_for_Reaction_1__1__1(K_a, S_a, r_a) = r_a * S_a * (1 - S_a / K_a)
- Function_for_Reaction_2_1(I_a, S_a, beta_a) = beta_a * S_a * I_a
- Function_for_Reaction_6_1(I_a, S_h, beta_h) = beta_h * I_a * S_h

Parameters
r_a = 0.005; K_a = 50000; beta_a = 2e-08; mu_a = 0.00034246; delta_a = 0.0004; pi_h = 30; beta_h = 6e-09; mu_h = 3.91e-05; gamma = 0.1; delta_h = 0.3445; M_a = 50000; m_a = 800